MRPL24 (mitochondrial ribosomal protein L24)
Signalling relations curated in SPIKE. Organism: Homo sapiens.

Interacts with: CIAO1 (Y2H) [PMID 17145710, 17353931]